Curated chemical-gene interactions, Comparative Toxicogenomics Database
Organism: Mus musculus

The compound results in increased activity of protein:
- Or6a2 (PMID 9875846)

Interactions in context:
- GNA15 protein results in increased susceptibility to the compound (PMID 9875846)
- [GNA15 protein results in increased susceptibility to the compound] which results in increased activity of OR6A2 protein (PMID 9875846)

Effects on cell and tissue processes:
- [GNA15 protein results in increased susceptibility to the compound] which results in increased positive regulation of cytosolic calcium ion concentration, in HEK293 Cells (PMID 9875846)

Compound: heptanal (MeSH C046204)
